Pathway: methylglyoxal degradation
Organism: Xanthomonas euvesicatoria pv. vesicatoria (strain 85-10) (Xanthomonas campestris pv. vesicatoria)

Class: Secondary metabolite metabolism

Sub-pathway: (R)-lactate from methylglyoxal
Step 2 of 2: Hydroxyacylglutathione hydrolase, gene gloB (XCV1087), UniProt Q3BWP5, EC 3.1.2.6
  an S-(2-hydroxyacyl)glutathione + H2O = a 2-hydroxy carboxylate + glutathione + H(+) [RHEA:21864]
  Cofactors: Zn(2+)
  Function: Thiolesterase that catalyzes the hydrolysis of S-D-lactoyl-glutathione to form glutathione and D-lactic acid.
  Evidence for the pathway: by sequence model
